# Progestin and adipoQ receptor family member VI (gene PAQR6, UniProt Q2KHW1, BMDBP01626)

Organism: Bos taurus
Type: enzyme
General function: Involved in receptor activity

## Associated metabolites
Progesterone